# Cinnarizine H1-Antihistamine Action (SMP0059110, PW060049)

Organism: Homo sapiens
Category: Metabolite Pathway / Drug Action

## Summary
Cinnarizine is a first-generation piperazine H1-antihistamine. H1-antihistamines interfere with the agonist action of histamine at the H1 receptor and are administered to attenuate inflammatory process in order to treat conditions such as allergic rhinitis, allergic conjunctivitis, and urticaria. Reducing the activity of the NF-κB immune response transcription factor through the phospholipase C and the phosphatidylinositol (PIP2) signalling pathways also decreases antigen presentation and the expression of pro-inflammatory cytokines, cell adhesion molecules, and chemotactic factors. Furthermore, lowering calcium ion concentration leads to increased mast cell stability which reduces further histamine release. First-generation antihistamines readily cross the blood-brain barrier and cause sedation and other adverse central nervous system (CNS) effects (e.g. nervousness and insomnia). Second-generation antihistamines are more selective for H1-receptors of the peripheral nervous system (PNS) and do not cross the blood-brain barrier. Consequently, these newer drugs elicit fewer adverse drug reactions.

## Reactions and transport
1. Transport: Calcium [Endoplasmic Reticulum] => Calcium [Cytoplasm]; transporter: Inositol 1,4,5-trisphosphate receptor type 1 (ITPR1)
2. Histamine H1 receptor (Homo sapiens)_Gαq (Homo sapiens)_Guanosine diphosphate_Gβγ (Homo sapiens) (HRH1, GNAQ, GNB1, GNG2) => Histamine_Histamine H1 receptor (Homo sapiens) (HRH1) + Guanosine triphosphate_Gαq (Homo sapiens) (GNAQ) + Gβγ (GNB1, GNG2); in Cell Membrane
3. Water + phosphatidylinositol 4,5-bisphosphate => 1,2-diacyl-sn-glycerol + Inositol 1,4,5-trisphosphate; catalyst: 1-phosphatidylinositol 4,5-bisphosphate phosphodiesterase beta-1 (PLCB1); in Cell Membrane

## Regulation
[Guanosine triphosphate:Gαq] activates (+) Phospholipase C, beta 1
Histamine activates (+) [Histamine H1 receptor:Gαq:Guanosine diphosphate:Gβγ]
1,2-Diacyl-sn-glycerol activates (+) protein kinase C beta
Inositol 1,4,5-trisphosphate activates (+) Inositol 1,4,5-trisphosphate receptor type 1 (ITPR1)
protein kinase C beta activates (+) Nuclear factor NF-kappa-B p105 subunit (NFKB1)
Calcium activates (+) protein kinase C beta
Cinnarizine inhibits (-) [Histamine:Histamine H1 receptor]

## Linked pathways
Mast Cells Release Histamine via Histamine

## Proteins
Gβ (GNB1, P62873); Protein kinase C beta type (PRKCB, P05771); Inositol 1,4,5-trisphosphate receptor type 1 (ITPR1, Q14643); Guanine nucleotide-binding protein G(q) subunit alpha (GNAQ, P50148); 1-phosphatidylinositol 4,5-bisphosphate phosphodiesterase beta-1 (PLCB1, Q9NQ66); Gγ (GNG2, P59768); Nuclear factor NF-kappa-B p105 subunit (NFKB1, P19838); Histamine H1 receptor (HRH1, P35367)

## Metabolites
1,2-diacyl-sn-glycerol; Calcium; Cinnarizine; Guanosine diphosphate; Guanosine triphosphate; Histamine; Inositol 1,4,5-trisphosphate; Water; phosphatidylinositol 4,5-bisphosphate

## References
PMID 22035879, PMID 7913608, PMID 2174351, PMID 26051684, PMID 11118617, PMID 10760467, PMID 9628581, PMID 27108799, PMID 3095147, PMID 16710414, PMID 10833460, PMID 17974005